EC 2.4.1.21: starch synthase (glycosyl-transferring) (BRENDA) (part 2 of 4)
Variants in Arabidopsis thaliana: W366A (mutation in starch-binding domains, 3fold decrease in affinity to starch) [Wayllace 2010]; W366A/Y394A (mutation in starch-binding domains, significant decrease in affinity to starch) [Wayllace 2010]; Y394A (mutation in starch-binding domains, 2fold decrease in affinity to starch) [Wayllace 2010]; C164S (the mutant shows reduced activity compared to the wild type enzyme) [Skryhan 2015]; C164S (the mutant shows 50% activity compared to the wild type enzyme) [Skryhan 2015]; C164S/C265S (the mutant shows strongly reduced activity compared to the wild type enzyme) [Skryhan 2015]; C164S/C545S (the mutant shows strongly reduced activity compared to the wild type enzyme) [Skryhan 2015]; C164S/C545S (the double mutant with 13% of wild type activity has considerably decreased redox sensitivity as compared to wild type enzyme (30% vs 77%)) [Skryhan 2015]; C209S (the mutant shows wild type activity) [Skryhan 2015]; C261S (the mutant shows reduced activity compared to the wild type enzyme) [Skryhan 2015]; C265S (the mutant shows reduced activity compared to the wild type enzyme) [Skryhan 2015]; C265S (the mutant shows 37% activity compared to the wild type enzyme) [Skryhan 2015]; C265S/C545S (the mutant shows strongly reduced activity compared to the wild type enzyme) [Skryhan 2015]; C265S/C545S (the mutant shows 8% activity compared to the wild type enzyme) [Skryhan 2015]; C442S (the mutant shows reduced activity compared to the wild type enzyme) [Skryhan 2015]; C458S (the mutant shows reduced activity compared to the wild type enzyme) [Skryhan 2015]; C533S (the mutant shows wild type activity) [Skryhan 2015]; C545S (the mutant shows 27% activity compared to the wild type enzyme) [Skryhan 2015]; C545S (the mutant shows strongly reduced activity compared to the wild type enzyme) [Skryhan 2015]
Subunits in Arabidopsis thaliana: enzyme contains an N-terminal region, including three in-tandem starch-binding domains, followed by a C-terminal catalytic domain. The D(316-344) and D(495-535) regions in the D2 and D3 domains, respectively, but not the individual starch-binding domains, are involved in the interaction with the catalytic domain. Residues W366 and Y394 in the D2 domain are important in starch binding. Residue W366 is key to the apparent affinity for the polysaccharide substrate of starch synthase III [Wayllace 2010]; dimer (dimerization is necessary for the activity of the enzyme) [Raynaud 2016]
Crystal structure in Arabidopsis thaliana: catalytic domain bound to ADP and inhibitor acarbose, hanging drop vapor diffusion method, using 0.2 MLi2SO4, 0.1MBis-Tris pH 5.5, 25% (w/v) PEG3350 [Nielsen 2018]
Cloning in Arabidopsis thaliana: construction of recombinant full length and truncated isoforms of SSIII, lacking one, two, or three starch-binding domains, and recombinant proteins, containing three, two, or one starch-binding domains, to investigate the role of these domains in enzyme activity [Valdez 2008]; the catalytic C-terminal domain (SSIII-CD) of is cloned and expressed in Escherichia coli. SSIII-CD fully complements the production of glycogen by an Agrobacterium tumefaciens glycogen synthase null mutant, suggesting that this truncated isoform restores in vivo de novo synthesis of bacterial glycogen [Busi 2008]; expressed in Nicotiana benthamiana chloroplasts [Gamez-Arjona 2014]; expressed in Escherichia coli [Skryhan 2015]; expressed in Escherichia coli BL21(DE3) cells [Brust 2014]; expressed in Escherichia coli Tuner(DE3) cells [Nielsen 2018]; expressed in Nicotiana benthamiana [Raynaud 2016]; expressed in Escherichia coli BL21-CodonPlus (DE3)-RIL cells [Grisolia 2017]
Purification in Arabidopsis thaliana: recombinantly expressed catalytic C-terminal domain (SSIII-CD) [Busi 2008]; His-Trap column chromatography [Skryhan 2015]; HisTrap column chromatography and Superdex 75 gel filtration [Nielsen 2018]; HiTrap column chromatography [Grisolia 2017]
Application in Arabidopsis thaliana: biofuel production (transgenic Arabidopsis plants overexpressing the starch binding domains of starch synthase III have an advantage for the production of bioethanol in terms of saccharification of essential substrates) [Grisolia 2017]
Names used in Arabidopsis thaliana: SSIII [Zhang 2005, Palopoli 2006, Valdez 2008, Busi 2008, Grisolia 2017, Mishra 2017]; starch synthase III [Zhang 2005, Valdez 2008, Busi 2008, Grisolia 2017, Mishra 2017]; SSI [Delvalle 2005]; starch synthase I [Delvalle 2005]; starch-synthase III [Palopoli 2006]; AtSSIII [Zhang 2008a]; starch synthase [Zhang 2008a, Brust 2014]; SSIV [Szydlowski 2009]; SS4 [Crumpton-Taylor 2013, Gamez-Arjona 2014, Raynaud 2016, Seung 2016, Malinova 2017]; starch synthase 4 [Crumpton-Taylor 2013, Gamez-Arjona 2014, Raynaud 2016, Seung 2016, Malinova 2017]; SS1 [Skryhan 2015]; starch synthase 1 [Skryhan 2015]; SSI (isoform) [Brust 2014]; SSIII (isoform) [Brust 2014]; starch synthase IV [Nielsen 2018]; SBD123 (starch binding domains of starch synthase III) [Grisolia 2017]

Protein in Oryza sativa: rice [Taira 1991]; studied in [Pisigan 1976, Antonio 1973, Umemoto 2008, Fujita 2011, Mishra 2017, Han 2019]; cultivar Nipponbare and Kasalath [Umemoto 2004]; japonica and indica varieties [Nakamura 2005]; L.cv.Zhe 733,Indica [Dian 2003]; var indica and var. japonica [Takemoto-Kuno 2006]; Q6UBQ7, Q84VC7, SSIII-2 (Q8L8G9), Q8W1P1 (Q6UBQ7: indica variety Zhe733 and japonica variety Zhenongda104; Q84VC7: indica variety Zhe733 and japonica variety Zhenongda104; SSIII-2 (Q8L8G9): indica variety Zhe733 and japonica variety Zhenongda104; Q8W1P1: indica variety Zhe733 and japonica variety Zhenongda104) [Dian 2005]; cultivar Nipponbare. Four allelic mutant lines of rice generated by retrotransposon Tos17 insertion and carrying SSI mutations expressed in endosperm, one containing a null mutation and three exhibiting different levels of SSI activity [Fujita 2006]; genotype Tainung 67 and its two NaN3-induced mutants SA419 and SA418 [Jeng 2007]; Wx (B1B5Z0), Wx (B1B5Z1) (Wx (B1B5Z0): subsp. indica; Wx (B1B5Z1): subsp. indica) [Hanashiro 2008]; cultivars Nipponbare, Taichung65, and Kinmaze [Abe 2014]; cultivar Nipponbare [Nakamura 2014]; cultivars IR36 and Nipponbare [Crofts 2017]; var. indica [Zhou 2016]
Natural substrates and products in Oryza sativa: a defect in starch synthase IIa causes that short A-chains can not reach a sufficient length for branching enzymes to act on them to produce B1-chains [Umemoto 2004]; the activity of starch synthase IIa determines the type of amylopectin structure of rice starch to be either the typical indica-type or japonica-type, by playing a specific role in the synthesis of the long B1 chains by elongating short A and B1 chains, notwithstanding the presence of functional two additional SSII genes, a single SSI gene, two SSIII genes, and two SSIV genes in the rice plants. Val737 and Leu781 are essential not only for the optimal SSII1 activity, but also for the capacity to synthesize indica-type amylopectin [Nakamura 2005]; amylose in rice leaves is synthesized by OsGBSSII. Two independent pathways may be involved in OsGBSSII expression: sugar-regulating pathway, which is glycolysis-dependent, and an endogenous circadian rhythm-regulated pathway. N-starvation-induced OsGBSSII expression may depend on the sugar-regulating pathway [Dian 2003]; ADP-glucose + (1,4-alpha-glucosyl)n -> ADP + (1,4-alpha-glucosyl)n+1 (SSI regulates the population of short chains. Low activity of SSI gives rise to the decrease of short chains in amylopectin of indica rice varieties, suggesting that SSI effects the differences in physicochemical properties between the varieties) [Takemoto-Kuno 2006]; ADP-glucose + (1,4-alpha-glucosyl)n -> ADP + (1,4-alpha-glucosyl)n+1 (amylopectin chains are synthesized by the coordinated actions of SSI, SSIIa, and SSIIIa isoforms) [Fujita 2006]; ADP-glucose + (1,4-alpha-D-glucosyl)n -> ADP + (1,4-alpha-D-glucosyl)n+1 (granule-bound starch synthase I is responsible for biosynthesis of extra-long unit chains of amylopectin in rice) [Hanashiro 2008]; ADP-alpha-D-glucose + [(1->4)-alpha-D-glucosyl]n -> ADP + [(1->4)-alpha-D-glucosyl]n+1 [Abe 2014, Nakamura 2014, Crofts 2017, Mishra 2017, Zhou 2016]
Substrates and products in Oryza sativa: ADP-glucose + alpha-1,4-polyglucan -> ADP + alpha-1,4-polyglucan [Antonio 1973]; ADP-alpha-D-glucose + amylopectin -> ADP + ? [Nakamura 2014, Crofts 2017, Zhou 2016, Han 2019]; ADP-alpha-D-glucose + dextrin -> ADP + ? [Nakamura 2014]; ADP-alpha-D-glucose + glycogen -> ADP + ? [Nakamura 2014]; no activity with maltohexaose [Nakamura 2014]; isoform SSI cannot compensate for the function of isoform SSIIa and elongation of DP higher 30 by isoform SSIIIa [Crofts 2017]; isoform SSIIa preferentially elongates outer but not inner chains of amylopectin. Isoform SSIIa can complement most isoform SSI functions that use glucan chains with DP 6-7 to generate DP 8-12 chains but cannot fully compensate for the elongation of DP 16-19 chains. Isoform SSIIa cannot compensate for elongation of DP higher 30 by isoform SSIIIa [Crofts 2017]; isoform SSIIIa cannot compensate for the function of isoform SSIIa [Crofts 2017]
Activators (+) in Oryza sativa: citrate (isoform SSI and SSIIa are 3.4 and 4.4fold activated by 0.3 M citrate, respectively) [Nakamura 2014]
Specific activity in Oryza sativa: 0.033 µmol/min/mg (glycogen synthase I) [Pisigan 1976]; 0.039 µmol/min/mg (glycogen synthase II) [Pisigan 1976]
Function in Oryza sativa: physiological function (construction of double mutants defective in isoforms SSI and SSIIIa. In the F2 generation, two opaque seed types were found to have either the ss1ss1/SS3ass3a or the SS1ss1/ss3ass3a genotype. The endosperm of the two types of opaque seeds displays lower starch synthase activity and contains the unique starch with modified fine structure, round-shaped starch granules, high amylose content, and specific physicochemical properties. The seed weight is about 90% of that of the wild type. The amount of granule-bound starch synthase I and the activity of ADP-glucose diphosphorylase are higher than in the wild type and parent mutant lines. The double-recessive homozygous mutant prepared from both ss1 and ss3a null mutants is considered sterile, while the mutant produced by the leaky ss1 mutant with the ss3a null mutant is fertile) [Fujita 2011]; malfunction (starch synthase I deficiency also affects the extent of binding of other isozymes to starch granules) [Abe 2014]; malfunction (mutations in the starch synthase IIIa gene, in combination with a highly expressed Waxy gene, lead to a high level of resistant starch) [Zhou 2016]; physiological function (grain qualities and physicochemical properties of starch are determined by SSIIIa. Biosynthesis of resistant starch is regulated by SSIIIa. Mutation of SSIIIa gene results in elevation of resistant starch) [Zhou 2016]; metabolism (granule bound starch synthase I is the dominant enzyme controlling long amylose chain synthesis. The enzyme plays a key role in determining the amylose content of cereal grains, and it competes with starch branching enzyme I during starch biosynthesis) [Han 2019]
Localisation in Oryza sativa: soluble [Taira 1991, Pisigan 1976, Antonio 1973, Zhou 2016]; starch grain (starch synthase II is exclusively bound to) [Dian 2003]; plastid [Zhou 2016]; starch granule [Han 2019]
Source tissue in Oryza sativa: endosperm [Taira 1991, Fujita 2006, Fujita 2011, Abe 2014, Nakamura 2014, Crofts 2017]; leaf [Taira 1991, Antonio 1973]; seed [Pisigan 1976]; endosperm (SSIIa protein is present even in Nipponbare endosperm but is not associated with starch granules at the milky stage of endosperm) [Umemoto 2004]; leaf (OsGBSSII is mainly expressed in leaves) [Dian 2003]; seed (the SSI activity of an indica rice variety, Kasalath, is significantly lower than that of a japonica rice variety, Nipponbare. The low activity in Kasalath is maintained during seed development The low expression of SSI in Kasalath is controlled at the transcription levels of SSI mRNA) [Takemoto-Kuno 2006]; leaf (OsSSIII-1 is mainly expressed in endosperm) [Dian 2005]; leaf (OsSSIV-2 s mainly expressed in endosperm) [Dian 2005]; seed (OsSSIII-2 is mainly expressed in endosperm) [Dian 2005]; seed (OsSSIV-1 is mainly expressed in endosperm) [Dian 2005]; seed (the content of amylose in SA418 grain is higher than Tainung 67 and SA419 grains throughout the entire grain filling period, possibly due to its superiority to synthesize amylose through GBSS) [Jeng 2007]
Post-translational modification in Oryza sativa: glycoprotein (glycogen synthase II, 1.7% carbohydrate may be due to an endogenous primer) [Pisigan 1976]
Subunits in Oryza sativa: x * 60000, SDS-PAGE [Taira 1991]; decamer (10 * 12000, synthase I, SDS-PAGE) [Pisigan 1976]; hexamer (6 * 12000, synthase II, SDS-PAGE) [Pisigan 1976]; dimer (2 * 11500, SDS-PAGE, enzyme may exist as dimer and hexamer) [Antonio 1973]; oligomer (enzyme is active in at least 2 oligomeric forms, bands in SDS-PAGE of 11500 Da, 20000 Da, 35000 Da, 50000 Da, 68000 Da, and in gel filtration of 22000 Da and 67000 Da) [Antonio 1973]; x * 250000, SDS-PAGE [Zhou 2016]
Molecular weight in Oryza sativa: 60000 Da (x * 60000, SDS-PAGE) [Taira 1991]; 12000 Da (10 * 12000, synthase I, SDS-PAGE) [Pisigan 1976]; 12000 Da (6 * 12000, synthase II, SDS-PAGE) [Pisigan 1976]; 69000 Da (synthase II, gel filtration) [Pisigan 1976]; 110000 Da (synthase I, gel filtration) [Pisigan 1976]; 11500 Da (2 * 11500, SDS-PAGE, enzyme may exist as dimer and hexamer) [Antonio 1973]
Storage in Oryza sativa: 0-4°C, ammonium sulfate precipitate [Antonio 1973]
Cloning in Oryza sativa: cloning and sequencing of cDNA encoding SSIIa of japonica and indica rice cultivars, expression in Escherichia coli [Nakamura 2005]; expression in Escherichia coli [Dian 2003]; expression of OsSSIII-1 in Escherichia coli [Dian 2005]; expression of OsSSIII-2 in Escherichia coli [Dian 2005]; expression of OsSSIV-1 in Escherichia coli [Dian 2005]; expression of OsSSIV-2 in Escherichia coli [Dian 2005]; expressed in Escherichia coli [Nakamura 2014]
Purification in Oryza sativa: 2 isozymes [Pisigan 1976]; HitrapQ column chromatography, and DEAE column chromatography [Nakamura 2014]
Application in Oryza sativa: nutrition (analysis of the natural variations of isoforms granule-bound starch synthase GBSSI, starch synthases SSI and SSIIa and their effect on starch properties and eating quality of rice. Rice with the combinantion of the Wx allele for GBSSI and the alk allele for SSIIa has soft and sticky texture both after cooking and after storage. Variation of SSI alleles hardly affects the eating quality) [Umemoto 2008]; food industry (resistant starch (RS) has the potential to protect against diabetes and reduce the incidence of diarrhea, inflammatory bowel disease, colon cancer, and chronic renal and hepatic diseases. Soluble starch synthase SSIIIa has a critical role in synthesizing resistant starch in rice) [Zhou 2016]
Names used in Oryza sativa: SSIIa [Umemoto 2004, Nakamura 2005]; starch synthase IIa [Umemoto 2004, Nakamura 2005]; OsGBSSII [Dian 2003]; starch synthase II [Dian 2003]; starch synthase I [Takemoto-Kuno 2006, Fujita 2006, Hanashiro 2008, Abe 2014]; OsSSIII-1 [Dian 2005]; OsSSIII-2 [Dian 2005]; OsSSIV-1 [Dian 2005]; OsSSIV-2 [Dian 2005]; starch synthase III-1 [Dian 2005]; starch synthase III-2 [Dian 2005]; starch synthase IV-1 [Dian 2005]; starch synthase IV-2 [Dian 2005]; SSI [Fujita 2006, Fujita 2011, Abe 2014]; GBSS [Jeng 2007]; granule-bound starch synthase [Jeng 2007]; GBSSI [Hanashiro 2008, Umemoto 2008, Han 2019]; granule-bound starch synthase I [Hanashiro 2008]; SSIIIa [Fujita 2011, Zhou 2016]; SSI (isoform) [Nakamura 2014, Crofts 2017]; SSIIa (isoform) [Nakamura 2014]; SSIIIa (isoform) [Nakamura 2014]; starch synthase [Nakamura 2014, Crofts 2017]; SSII(a) (isoform) [Crofts 2017]; SSIII(a) (isoform) [Crofts 2017]; SSIII [Mishra 2017]; starch synthase III [Mishra 2017]; starch synthase IIIa [Zhou 2016]; granule bound starch synthase [Han 2019]

Protein in Hordeum vulgare: barley [Kreis 1980]; var. Himalaya 292, hull-less barley cultivar with a single nucleotide change in the gene encoding starch synthase IIa. This leads to loss of enzyme activity, resulting in a grain with less total starch and a higher proportion of amylose [Bird 2004]; shrunken grain mutant M292 [Clarke 2008]; SSI (Q9M5A3) [Cuesta-Seijo 2013]; F2CUZ5, G1FUP7, I1W6L2, WAXY (P09842), Q8H1Y8, SSI (Q9M5A3) [Cuesta-Seijo 2015]; studied in [Mishra 2017]
Natural substrates and products in Hordeum vulgare: ADP-glucose + alpha-1,4-polyglucan -> ADP + alpha-1,4-polyglucan (involved in starch biosynthesis) [Kreis 1980]; ADP-alpha-D-glucose + [(1->4)-alpha-D-glucosyl]n -> ADP + [(1->4)-alpha-D-glucosyl]n+1 [Cuesta-Seijo 2015, Mishra 2017]
Substrates and products in Hordeum vulgare: ADP-glucose + alpha-1,4-polyglucan -> ADP + alpha-1,4-polyglucan (glucosyl acceptor: amylopectin) [Kreis 1980]; the barley shrunken grain mutant M292 has a novel high-amylose starch phenotype caused by a mutation in the starch synthase IIa gene (SsIIa) located at the starch excess-6 (sex6) locus on chromosome 7H of barley. The loss of SSIIa enzyme activity leads to a decrease in amylopectin synthesis to less than 20% of the levels found in wild-type grains [Clarke 2008]; ADP-alpha-D-glucose + glycogen -> ADP + ? [Cuesta-Seijo 2013, Cuesta-Seijo 2015]; ADP-alpha-D-glucose + maltopentaose -> ADP + maltohexaose [Cuesta-Seijo 2013, Cuesta-Seijo 2015]; ADP-alpha-D-glucose + maltotriose -> ADP + maltotetraose [Cuesta-Seijo 2013, Cuesta-Seijo 2015]; ADP-alpha-D-glucose + soluble starch -> ADP + ? [Cuesta-Seijo 2013, Cuesta-Seijo 2015]; ADP-alpha-D-glucose + 3-phosphomaltose -> ADP + ? [Cuesta-Seijo 2015]; ADP-alpha-D-glucose + amylopectin -> ADP + ? [Cuesta-Seijo 2015]; ADP-alpha-D-glucose + amylopectin -> ADP + ? (high activity) [Cuesta-Seijo 2015]; ADP-alpha-D-glucose + glycogen -> ADP + ? (high activity) [Cuesta-Seijo 2015]; ADP-alpha-D-glucose + maltoheptaose -> ADP + maltooctaose [Cuesta-Seijo 2015]; ADP-alpha-D-glucose + maltohexaose -> ADP + maltoheptaose [Cuesta-Seijo 2015]; ADP-alpha-D-glucose + maltooctaose -> ADP + maltononaose [Cuesta-Seijo 2015]; ADP-alpha-D-glucose + maltose -> ADP + maltotriose [Cuesta-Seijo 2015]; ADP-alpha-D-glucose + maltotetraose -> ADP + maltopentaose [Cuesta-Seijo 2015]; ADP-alpha-D-glucose + soluble starch -> ADP + ? (high activity) [Cuesta-Seijo 2015]; no significant activity with D-glucose as acceptor substrate [Cuesta-Seijo 2015]; UDP-alpha-D-glucose is a substrate for isoforms GBSSI, SSI, and SSII but not for SSIII and SSIV [Cuesta-Seijo 2015]; UDP-alpha-D-glucose is a substrate for isoforms GBSSI, SSI, and SSIIa but not for SSIII and SSIV [Cuesta-Seijo 2015]; UDP-alpha-D-glucose is not a substrate for isoform SSIV [Cuesta-Seijo 2015]; UDP-alpha-D-glucose is not a substrate for SSIII [Cuesta-Seijo 2015]
Activators (+) in Hordeum vulgare: citrate [Kreis 1980]
KM in Hordeum vulgare: 0.11 mM for ADPglucose (isoenzyme II, primed reaction) [Kreis 1980]; 0.11-0.22 mM for ADPglucose [Kreis 1980]; 0.17 mM for ADPglucose (isoenzyme I, primed reaction) [Kreis 1980]; 0.2 mM for ADPglucose (isoenzyme IV, primed reaction) [Kreis 1980]; 0.22 mM for ADPglucose (isoenzyme III, primed reaction) [Kreis 1980]; 0.09 mM for ADP-alpha-D-glucose (isoform GBSSI, with maltobiose as cosubstrate, at pH 8.5 and 30°C) [Cuesta-Seijo 2015]; 0.31 mM for ADP-alpha-D-glucose (isoform SSIV, with maltotriose as cosubstrate, at pH 8.5 and 30°C) [Cuesta-Seijo 2015]; 0.44 mM for ADP-alpha-D-glucose (isoform SSIIIb, with maltotriose as cosubstrate, at pH 8.5 and 30°C) [Cuesta-Seijo 2015]; 0.63 mM for ADP-alpha-D-glucose (isoform SSI with maltotriose as cosubstrate, at pH 8.5 and 30°C) [Cuesta-Seijo 2015]; 46.32 mM for maltopentaose (isoform GBSSI, at pH 8.5 and 30°C) [Cuesta-Seijo 2015]
Localisation in Hordeum vulgare: soluble [Kreis 1980, Cuesta-Seijo 2013]; amyloplast starch grain [Cuesta-Seijo 2015]; chloroplast [Cuesta-Seijo 2015]
Source tissue in Hordeum vulgare: endosperm [Kreis 1980, Cuesta-Seijo 2015]; seed (the barley shrunken grain mutant M292 has a novel high-amylose starch phenotype caused by a mutation in the starch synthase IIa gene (SsIIa) located at the starch excess-6 (sex6) locus on chromosome 7H of barley. The loss of SSIIa enzyme activity leads to a decrease in amylopectin synthesis to less than 20% of the levels found in wild-type grains) [Clarke 2008]
Variants in Hordeum vulgare: C126S (the mutant shows strongly reduced activity compared to the wild type enzyme) [Cuesta-Seijo 2013]; C506S (the mutant shows strongly reduced activity compared to the wild type enzyme) [Cuesta-Seijo 2013]; F538A (the mutant shows strongly reduced activity compared to the wild type enzyme) [Cuesta-Seijo 2013]
Subunits in Hordeum vulgare: x * 59000, isoform GBSSI, calculated from amino acid sequence [Cuesta-Seijo 2015]; x * 67500, isoform SSI, calculated from amino acid sequence [Cuesta-Seijo 2015]; x * 81600, isoform SSIIa, calculated from amino acid sequence [Cuesta-Seijo 2015]; x * 98300, isoform SSIV, calculated from amino acid sequence [Cuesta-Seijo 2015]
Molecular weight in Hordeum vulgare: 59000 Da (x * 59000, isoform GBSSI, calculated from amino acid sequence) [Cuesta-Seijo 2015]; 67500 Da (x * 67500, isoform SSI, calculated from amino acid sequence) [Cuesta-Seijo 2015]; 81600 Da (x * 81600, isoform SSIIa, calculated from amino acid sequence) [Cuesta-Seijo 2015]; 98300 Da (x * 98300, isoform SSIV, calculated from amino acid sequence) [Cuesta-Seijo 2015]
Thermal stability in Hordeum vulgare: 39.8 °C (temperature at which 50% of the activity of isoform GBSSI remains after 15 min incubation) [Cuesta-Seijo 2015]; 40.1 °C (temperature at which 50% of the activity of isoform SSIIa remains after 15 min incubation) [Cuesta-Seijo 2015]; 43.8 °C (temperature at which 50% of the activity of isoform SSI remains after 15 min incubation) [Cuesta-Seijo 2015]; 46.3 °C (temperature at which 50% of the activity of isoform SSIIIb remains after 15 min incubation) [Cuesta-Seijo 2015]; 47.4 °C (temperature at which 50% of the activity of isoform SSIV remains after 15 min incubation) [Cuesta-Seijo 2015]
Crystal structure in Hordeum vulgare: sitting drop vapor diffusion method, using 100 mM sodium cacodylate buffer pH 6.5, 17% (w/v)v PEG 8K, 0.2 M ammonium sulfate [Cuesta-Seijo 2013]
Cloning in Hordeum vulgare: expressed in Escherichia coli Tuner(DE3) cells [Cuesta-Seijo 2013]; expressed in Escherichia coli [Cuesta-Seijo 2015]
Purification in Hordeum vulgare: 4 isoenzymes, ammonium sulfate, DEAE-cellulose [Kreis 1980]; nickel-affinity column chromatography and gel filtration [Cuesta-Seijo 2013]
Names used in Hordeum vulgare: starch synthase IIa [Bird 2004, Clarke 2008]; SSIIa [Clarke 2008]; ADP-glucose:1,4-alpha-D-glucan 4-alpha-D-glucosyltransferase [Cuesta-Seijo 2013]; SSI [Cuesta-Seijo 2013]; starch synthase I [Cuesta-Seijo 2013]; GBSSI (isoform) [Cuesta-Seijo 2015]; SSI (isoform) [Cuesta-Seijo 2015]; SSIIa (isoform) [Cuesta-Seijo 2015]; SSIIIa (isoform) [Cuesta-Seijo 2015]; SSIIIb (isoform) [Cuesta-Seijo 2015]; SSIV (isoform) [Cuesta-Seijo 2015]; starch synthase [Cuesta-Seijo 2015]; SSIII [Mishra 2017]; starch synthase III [Mishra 2017]

References:
[Kreis 1980] Kreis, M. Primer dependent and independent forms of soluble starch synthase from developing barley endosperm (1980), Planta, 148, 412-416.
[Taira 1991] Taira, T.; Uematsu, M.; Nakano, Y.; Morikawa, T. Molecular identification and comparison of the starch synthase bound to starch granules between endosperm and leaf blades in rice plants (1991), Biochem. Genet., 29, 301-311.
[Pisigan 1976] Pisigan, R.A.; del Rosario, E.J. Isoenzymes of soluble starch synthase from Oryza sativa grains (1976), Phytochemistry, 15, 71-73.
[Antonio 1973] Antonio, A.A.; del Rosario, E.J.; Juliano, B. Molecular weight of starch synthetase from Oryza sativa leaves (1973), Phytochemistry, 12, 1929-1932.
[Umemoto 2004] Umemoto, T.; Aoki, N.; Lin, H.; Nakamura, Y.; Inouchi, N.; Sato, Y.; Yano, M.; Hirabayashi, H.; Maruyama, S. Natural variation in rice starch synthase IIa affects enzyme and starch properties (2004), Funct. Plant Biol., 31, 671-684.
[Bird 2004] Bird, A.R.; Flory, C.; Davies, D.A.; Usher, S.; Topping, D.L. A novel barley cultivar (Himalaya 292) with a specific gene mutation in starch synthase IIa raises large bowel starch and short-chain fatty acids in rats (2004), J. Nutr., 134, 831-835.
[Nakamura 2005] Nakamura, Y.; Francisco, P.B., Jr.; Hosaka, Y.; Sato, A.; Sawada, T.; Kubo, A.; Fujita, N. Essential amino acids of starch synthase IIa differentiate amylopectin structure and starch quality between japonica and indica rice varieties (2005), Plant Mol. Biol., 58, 213-227.
[Zhang 2005] Zhang, X.; Myers, A.M.; James, M.G. Mutations affecting starch synthase III in Arabidopsis alter leaf starch structure and increase the rate of starch synthesis (2005), Plant Physiol., 138, 663-674.
[Dian 2003] Dian, W.; Jiang, H.; Chen, Q.; Liu, F.; Wu, P. Cloning and characterization of the granule-bound starch synthase II gene in rice: gene expression is regulated by the nitrogen level, sugar and circadian rhythm (2003), Planta, 218, 261-268.
[Takemoto-Kuno 2006] Takemoto-Kuno, Y.; Suzuki, K.; Nakamura, S.; Satoh, H.; Ohtsubo, K. Soluble starch synthase I effects differences in amylopectin structure between indica and japonica rice varieties (2006), J. Agric. Food Chem., 54, 9234-9240.
[Dian 2005] Dian, W.; Jiang, H.; Wu, P. Evolution and expression analysis of starch synthase III and IV in rice (2005), J. Exp. Bot., 56, 623-632.
[Delvalle 2005] Delvalle, D.; Dumez, S.; Wattebled, F.; Roldan, I.; Planchot, V.; Berbezy, P.; Colonna, P.; Vyas, D.; Chatterjee, M.; Ball, S.; Merida, A.; DHulst, C. Soluble starch synthase I: a major determinant for the synthesis of amylopectin in Arabidopsis thaliana leaves (2005), Plant J., 43, 398-412.
[Fujita 2006] Fujita, N.; Yoshida, M.; Asakura, N.; Ohdan, T.; Miyao, A.; Hirochika, H.; Nakamura, Y. Function and characterization of starch synthase I using mutants in rice (2006), Plant Physiol., 140, 1070-1084.
[Palopoli 2006] Palopoli, N.; Busi, M.V.; Fornasari, M.S.; Gomez-Casati, D.; Ugalde, R.; Parisi, G. Starch-synthase III family encodes a tandem of three starch-binding domains (2006), Proteins, 65, 27-31.
[Valdez 2008] Valdez, H.A.; Busi, M.V.; Wayllace, N.Z.; Parisi, G.; Ugalde, R.A.; Gomez-Casati, D.F. Role of the N-terminal starch-binding domains in the kinetic properties of starch synthase III from Arabidopsis thaliana (2008), Biochemistry, 47, 3026-3032.
[Zhang 2008a] Zhang, X.; Szydlowski, N.; Delvalle, D.; DHulst, C.; James, M.G.; Myers, A.M. Overlapping functions of the starch synthases SSII and SSIII in amylopectin biosynthesis in Arabidopsis (2008), BMC Plant Biol., 8, 96.
[Clarke 2008] Clarke, B.; Liang, R.; Morell, M.K.; Bird, A.R.; Jenkins, C.L.; Li, Z. Gene expression in a starch synthase IIa mutant of barley: changes in the level of gene transcription and grain composition (2008), Funct. Integr. Genomics, 8, 211-221.
[Jeng 2007] Jeng, T.L.; Wang, C.S.; Tseng, T.H.; Sung, J.M. Expression of granule-bound starch synthase in developing rice grain (2007), J. Sci. Food Agric., 87, 2456-2463.
[Hanashiro 2008] Hanashiro, I.; Itoh, K.; Kuratomi, Y.; Yamazaki, M.; Igarashi, T.; Matsugasako, J.; Takeda, Y. Granule-bound starch synthase I is responsible for biosynthesis of extra-long unit chains of amylopectin in rice (2008), Plant Cell Physiol., 49, 925-933.
[Busi 2008] Busi, M.V.; Palopoli, N.; Valdez, H.A.; Fornasari, M.S.; Wayllace, N.Z.; Gomez-Casati, D.F.; Parisi, G.; Ugalde, R.A. Functional and structural characterization of the catalytic domain of the starch synthase III from Arabidopsis thaliana (2008), Proteins, 70, 31-40.
[Wayllace 2010] Wayllace, N.Z.; Valdez, H.A.; Ugalde, R.A.; Busi, M.V.; Gomez-Casati, D.F. The starch-binding capacity of the noncatalytic SBD2 region and the interaction between the N- and C-terminal domains are involved in the modulation of the activity of starch synthase III from Arabidopsis thaliana (2010), FEBS J., 277, 428-440.
[Szydlowski 2009] Szydlowski, N.; Ragel, P.; Raynaud, S.; Lucas, M.M.; Roldan, I.; Montero, M.; Munoz, F.J.; Ovecka, M.; Bahaji, A.; Planchot, V.; Pozueta-Romero, J.; DHulst, C.; Merida, A. Starch granule initiation in Arabidopsis requires the presence of either class IV or class III starch synthases (2009), Plant Cell, 21, 2443-2457.
[Umemoto 2008] Umemoto, T.; Horibata, T.; Aoki, N.; Hiratsuka, M.; Yano, M.; Inouchi, N. Effects of variations in starch synthase on starch properties and eating quality of rice (2008), Plant Prod. Sci., 11, 472-480.
[Fujita 2011] Fujita, N.; Satoh, R.; Hayashi, A.; Kodama, M.; Itoh, R.; Aihara, S.; Nakamura, Y. Starch biosynthesis in rice endosperm requires the presence of either starch synthase I or IIIa (2011), J. Exp. Bot., 62, 4819-4831.
[Cuesta-Seijo 2013] Cuesta-Seijo, J.A.; Nielsen, M.M.; Marri, L.; Tanaka, H.; Beeren, S.R.; Palcic, M.M. Structure of starch synthase I from barley: insight into regulatory mechanisms of starch synthase activity (2013), Acta Crystallogr. Sect. D, 69, 1013-1025.
[Abe 2014] Abe, N.; Asai, H.; Yago, H.; Oitome, N.F.; Itoh, R.; Crofts, N.; Nakamura, Y.; Fujita, N. Relationships between starch synthase I and branching enzyme isozymes determined using double mutant rice lines (2014), BMC Plant Biol., 14, 80.
[Cuesta-Seijo 2015] Cuesta-Seijo, J.A.; Nielsen, M.M.; Ruzanski, C.; Krucewicz, K.; Beeren, S.R.; Rydhal, M.G.; Yoshimura, Y.; Striebeck, A.; Motawia, M.S.; Willats, W.G.; Palcic, M.M. In vitro biochemical characterization of all barley endosperm starch synthases (2015), Front. Plant Sci., 6, 1265.
[Crumpton-Taylor 2013] Crumpton-Taylor, M.; Pike, M.; Lu, K.J.; Hylton, C.M.; Feil, R.; Eicke, S.; Lunn, J.E.; Zeeman, S.C.; Smith, A.M. Starch synthase 4 is essential for coordination of starch granule formation with chloroplast division during Arabidopsis leaf expansion (2013), New Phytol., 200, 1064-1075.
[Gamez-Arjona 2014] Gamez-Arjona, F.M.; Raynaud, S.; Ragel, P.; Merida, A. Starch synthase 4 is located in the thylakoid membrane and interacts with plastoglobule-associated proteins in Arabidopsis (2014), Plant J., 80, 305-316.
[Nakamura 2014] Nakamura, Y.; Aihara, S.; Crofts, N.; Sawada, T.; Fujita, N. In vitro studies of enzymatic properties of starch synthases and interactions between starch synthase I and starch branching enzymes from rice (2014), Plant Sci., 224, 1-8.
[Skryhan 2015] Skryhan, K.; Cuesta-Seijo, J.A.; Nielsen, M.M.; Marri, L.; Mellor, S.B.; Glaring, M.A.; Jensen, P.E.; Palcic, M.M.; Blennow, A. The role of cysteine residues in redox regulation and protein stability of Arabidopsis thaliana starch synthase 1 (2015), PLoS ONE, 10, e0136997.
[Brust 2014] Brust, H.; Lehmann, T.; DHulst, C.; Fettke, J. Analysis of the functional interaction of Arabidopsis starch synthase and branching enzyme isoforms reveals that the cooperative action of SSI and BEs results in glucans with polymodal chain length distribution similar to amylopectin (2014), PLoS ONE, 9, e102364.
[Nielsen 2018] Nielsen, M.M.; Ruzanski, C.; Krucewicz, K.; Striebeck, A.; Cenci, U.; Ball, S.G.; Palcic, M.M.; Cuesta-Seijo, J.A. Crystal structures of the catalytic domain of Arabidopsis thaliana starch synthase IV, of granule bound starch synthase from CLg1 and of granule bound starch synthase I of Cyanophora paradoxa illustrate substrate recognition in starch synthases (2018), Front. Plant Sci., 9, 1138 .
[Raynaud 2016] Raynaud, S.; Ragel, P.; Rojas, T.; Merida, A. The N-terminal part of Arabidopsis thaliana starch synthase 4 determines the localization and activity of the enzyme (2016), J. Biol. Chem., 291, 10759-10771 .
[Seung 2016] Seung, D.; Lu, K.J.; Stettler, M.; Streb, S.; Zeeman, S.C. Degradation of glucan primers in the absence of starch synthase 4 disrupts starch granule initiation in Arabidopsis (2016), J. Biol. Chem., 291, 20718-20728 .
[Grisolia 2017] Grisolia, M.J.; Peralta, D.A.; Valdez, H.A.; Barchiesi, J.; Gomez-Casati, D.F.; Busi, M.V. The targeting of starch binding domains from starch synthase III to the cell wall alters cell wall composition and properties (2017), Plant Mol. Biol., 93, 121-135 .
[Crofts 2017] Crofts, N.; Sugimoto, K.; Oitome, N.F.; Nakamura, Y.; Fujita, N. Differences in specificity and compensatory functions among three major starch synthases determine the structure of amylopectin in rice endosperm (2017), Plant Mol. Biol., 94, 399-417 .
[Malinova 2017] Malinova, I.; Alseekh, S.; Feil, R.; Fernie, A.R.; Baumann, O.; Schoettler, M.A.; Lunn, J.E.; Fettke, J. Starch synthase 4 and plastidal phosphorylase differentially affect starch granule number and morphology (2017), Plant Physiol., 174, 73-85 .
[Mishra 2017] Mishra, B.P.; Kumar, R.; Mohan, A.; Gill, K.S. Conservation and divergence of starch synthase III genes of monocots and dicots (2017), PLoS ONE, 12, e0189303 .
[Zhou 2016] Zhou, H.; Wang, L.; Liu, G.; Meng, X.; Jing, Y.; Shu, X.; Kong, X.; Sun, J.; Yu, H.; Smith, S.M.; Wu, D.; Li, J. Critical roles of soluble starch synthase SSIIIa and granule-bound starch synthase Waxy in synthesizing resistant starch in rice (2016), Proc. Natl. Acad. Sci. USA, 113, 12844-12849 .
[Han 2019] Han, H.; Yang, C.; Zhu, J.; Zhang, L.; Bai, Y.; Li, E.; Gilbert, R.G. Competition between granule bound starch synthase and starch branching enzyme in starch biosynthesis (2019), Rice (N.Y.), 12, 96 .